Aquaporin-10 (gene AQP10, UniProt Q96PS8, HMDBP10784, locus 1q21.3); also called AQP-10, Aquaglyceroporin-10, Small intestine aquaporin

Organism: Homo sapiens
Location: Membrane; Multi-pass membrane protein
General function: Involved in transporter activity
Specific function: Water channel required to promote glycerol permeability and water transport across cell membranes. May contribute to water transport in the upper portion of small intestine. Isoform 2 is not permeable to urea and glycerol
Domains: MIP (PF00230)

Associated metabolites:
Water

Gene Ontology:
Component: membrane; membrane part; intrinsic to membrane; integral to membrane; cell part
Function: transporter activity
Process: transmembrane transport; transport; establishment of localization

References:
PMID 15489334, PMID 16710414, PMID 11573934, PMID 12084581